Reaction: PMF (MNXM01) [side 1] + cis-aconitate (MNXM1092518) [side 1] + 2-oxoglutarate (MNXM1368744) [side 2] = PMF (MNXM01) [side 2] + cis-aconitate (MNXM1092518) [side 2] + 2-oxoglutarate (MNXM1368744) [side 1]
Mass and charge balanced. Transport between compartments.
Compounds:
- PMF (MNXM01; mnx:PMF), H, charge 1, SMILES [H+]
- cis-aconitate (MNXM1092518; chebi:16383), C6H3O6, charge -3, SMILES O=C([O-])/C=C(/CC(=O)[O-])C(=O)[O-]
- 2-oxoglutarate (MNXM1368744; chebi:16810), C5H4O5, charge -2, SMILES O=C([O-])CCC(=O)C(=O)[O-]

The same reaction in each source database:
- BiGG: 2-Oxoglutarate [cytosol] + H+ [mitochondrion] + Cis-aconitate(3-); (1Z)-prop-1-ene-1,2,3-tricarboxylat [mitochondrion] = H+ [cytosol] + 2-Oxoglutarate [mitochondrion] + Cis-aconitate(3-); (1Z)-prop-1-ene-1,2,3-tricarboxylat [cytosol]
- VMH: h [cytosol] + 2-Oxoglutarate [mitochondrion] + cis-aconitate(3-) [cytosol] => h [mitochondrion] + 2-Oxoglutarate [cytosol] + cis-aconitate(3-) [mitochondrion]

Names: Mitochondrial Carrier (MC)
EC numbers: 2.A.29.7.2
Source identifiers: BiGG r2389, VMH r2389
MetaNetX MNXR106269
